MAST3 (microtubule associated serine/threonine kinase 3)
Signalling relations curated in SPIKE. Organism: Homo sapiens.

Interacts with: PTEN (Y2H) [PMID 15951562, 17145710]; CNTNAP4 (Y2H) [PMID 12421765, 17145710]